Organism: Rhizorhabdus wittichii (strain DSM 6014 / CCUG 31198 / JCM 15750 / NBRC 105917 / EY 4224 / RW1) (Sphingomonas wittichii)

Sub-pathway: isopentenyl diphosphate from 1-deoxy-D-xylulose 5-phosphate
Step 2 of 6: Bifunctional enzyme IspD/IspF, gene ispDF (Swit_0244), UniProt A5V2U9, EC 2.7.7.60, 4.6.1.12
  2-C-methyl-D-erythritol 4-phosphate + CTP + H(+) = 4-CDP-2-C-methyl-D-erythritol + diphosphate [RHEA:13429]
  4-CDP-2-C-methyl-D-erythritol 2-phosphate = 2-C-methyl-D-erythritol 2,4-cyclic diphosphate + CMP [RHEA:23864]
  Cofactors: a divalent metal cation
  Evidence for the pathway: by sequence model
Step 3 of 6: 4-diphosphocytidyl-2-C-methyl-D-erythritol kinase, gene ispE (Swit_4106), UniProt A5VDT3, EC 2.7.1.148
  4-CDP-2-C-methyl-D-erythritol + ATP = 4-CDP-2-C-methyl-D-erythritol 2-phosphate + ADP + H(+) [RHEA:18437]
  Function: Catalyzes the phosphorylation of the position 2 hydroxy group of 4-diphosphocytidyl-2C-methyl-D-erythritol.
  Evidence for the pathway: by sequence model
Step 4 of 6: Bifunctional enzyme IspD/IspF, gene ispDF (Swit_0244), UniProt A5V2U9, EC 2.7.7.60, 4.6.1.12
  2-C-methyl-D-erythritol 4-phosphate + CTP + H(+) = 4-CDP-2-C-methyl-D-erythritol + diphosphate [RHEA:13429]
  4-CDP-2-C-methyl-D-erythritol 2-phosphate = 2-C-methyl-D-erythritol 2,4-cyclic diphosphate + CMP [RHEA:23864]
  Cofactors: a divalent metal cation
  Evidence for the pathway: by sequence model

Pathway: isopentenyl diphosphate biosynthesis via DXP pathway (isoprenoid biosynthesis) in Rhizorhabdus wittichii (strain DSM 6014 / CCUG 31198 / JCM 15750 / NBRC 105917 / EY 4224 / RW1) (Sphingomonas wittichii).
